Reactions of EC class 3.1.12 outside named pathways (BKMS-react)

- 5' to 3' exodeoxyribonuclease (nucleoside 3'-phosphate-forming) (EC 3.1.12.1): deoxyribonucleate + H2O = deoxyribonucleate + 2'-deoxyribonucleoside 3'-monophosphate
   note: natural substrates, nucleotide
   ids: MetaCyc RXN-15047